Organism: Rattus norvegicus
Source: CORUM 5.0

Subunits:
- Axin1
- Ctnnb1
- Gsk3b

Complex: Axin-GSK-3-beta-beta-catenin complex